Reaction: Phosphate + NAD+ + D-Erythrose 4-phosphate <-> NADH + H+ + 4-Phospho-D-erythronoyl phosphate (SABIO-RK)

Homo sapiens: glyceraldehyde-3-phosphate dehydrogenase (phosphorylating) (EC 1.2.1.12), GAPDH (P04406). Source: Heterogeneity of glyceraldehyde-3-phosphate dehydrogenase from human brain (PMID 3370218).
  D-Erythrose 4-phosphate + NAD+ + Phosphate => 4-Phospho-D-erythronoyl phosphate + H+ + NADH; tissue brain; pH 7, 25 °C; concentration(D-Erythrose 4-phosphate) 1e-06 to 0.0003 M, concentration(Phosphate) 0.01 M, Km(D-Erythrose 4-phosphate) 0.000119 M, concentration(NAD+) 0.0005 M
  D-Erythrose 4-phosphate + Phosphate + NAD+ => 4-Phospho-D-erythronoyl phosphate + NADH + H+; tissue brain; pH 7, 25 °C; concentration(D-Erythrose 4-phosphate) 1e-06 to 0.0003 M, Km(D-Erythrose 4-phosphate) 0.000127 M, concentration(Phosphate) 0.01 M, concentration(NAD+) 0.0005 M